HECTD3: innate immunity interactions
Curated in InnateDB. Organism: Homo sapiens.

- Complex of 11 interactors (physical association). anti tag coimmunoprecipitation, epithelial cell, embryonic kidney cell line, PMID 21903422
- EGR1 interacts with HECTD3 (physical association; HECTD3 dna). chromatin immunoprecipitation assay, prostate cancer cell line, PMID 19032775
- ZNF317 interacts with HECTD3 (physical association). anti tag coimmunoprecipitation, epithelial cell, embryonic kidney cell line, PMID 26186194